ginsenoside Rg2 (cpd33425) in ModelSEED biochemistry

formula C42H72O13, charge 0, mass 785.023; SMILES CC(C)=CCCC(C)(O)[C@H]1CC[C@]2(C)[C@@H]1[C@H](O)C[C@@H]1[C@@]3(C)CC[C@H](O)C(C)(C)[C@@H]3[C@@H](O[C@@H]3O[C@H](CO)[C@@H](O)[C@H](O)[C@H]3O[C@@H]3O[C@@H](C)[C@H](O)[C@@H](O)[C@H]3O)C[C@]12C; InChIKey AGBCLJAHARWNLA-DQUQINEDSA-N

MetaCyc CPD-15444

Formed in:
- dTDP-rhamnose + ginsenoside Rh1 <=> H+ + dTDP + ginsenoside Rg2 (rxn45035)
Consumed in:
- H2O + ginsenoside Rg2 <=> L-Rhamnose + ginsenoside Rh1 (rxn43409)
- 2 H2O + ginsenoside Rg2 => D-Glucose + L-Rhamnose + Protopanaxatriol (rxn44670)